Automatic matches of the figure's words to Homo sapiens gene names (unchecked): EGFR, EGF, GRB2, CDC42, RAC1, ATF2, ELK1

Caption: Description of possible involved signalling pathways. Schematically description of possible involved signalling pathways in the activation and phosphorylation of EGFR, protein tyrosine kinases and downstream signalling following DE exposure. Extended and modified from Puddicombe SM et al. Clinical and Experimental Allergy, 2000, 30, 7–11. The graph is inserted to allow for better understanding of the pathways and mediators discussed in this paper and is by no means conclusive. The yellow box shows the PTK activation pathway through cellular and oxidative stress, cytokine receptors and GPCR. N-SH2 domian in PLC-gamma recognize Tyr 1173 and is primary contributor to PLC-gamma association with the EGFR. Moreover stimulation of various GPCRs such as lysophosphatic acid (LPA) and endothelin-1 (ET-1) rapidly induce phosphorylation of adaptor protein Shc and Shc – Grb2 complex formation. Tyr 1173 on EGFR can function as a docking site for PLC-gamma and PI3-K (green arrow from yellow box). Furthermore Tyr 1173 interact with both SH2 and PTB domains in adoptor protein Shc plays major role in the Ras signalling and subsequence the EGF mediated activation of JNK which is dependent on Shc and controlling JNK activation and possible signalling pathways involved in MEKK1 activation and regulation of JNK and p38 MAPKs after EGF stimulation (red arrows show the signalling direction in the blue box).
Paper: Diesel exhaust increases EGFR and phosphorylated C-terminal Tyr 1173 in the bronchial epithelium. Jamshid Pourazar, et al. Part Fibre Toxicol. 2008;5:8-8. PMC2405801, F2
Pathway figure: Description of possible involved signalling pathways
